cobalt sulfate
Rattus norvegicus, Comparative Toxicogenomics Database, MeSH C026305

Cobalt sulfate results in decreased expression of protein:
- Bax, Casp3 (PMID 25310813)

Cobalt sulfate results in increased secretion of protein:
- Igf1 (PMID 25310813)

Effects on cell and tissue processes:
- cobalt sulfate results in decreased positive regulation of progesterone secretion, in Ovary, Cells, Cultured (PMID 25310813)
